serine protease 33
KEGG ortholog K09629
Symbol: PRSS33
EC: 3.4.21.-

Functional classification
* KEGG Orthology (KO) > Brite Hierarchies > Protein families: metabolism > Peptidases and inhibitors
* Peptidases and inhibitors > Serine peptidases > Family S1: chymotrypsin family

Genes in model organisms
* Homo sapiens (human): PRSS33
* Mus musculus (house mouse): Prss33, Prss32
* Rattus norvegicus (rat): Prss32, Prss33

References
* Chen C et al. A novel serine protease predominately expressed in macrophages. Biochem J 374:97-107 (2003) PMID:12795636
